Amino sugar and nucleotide sugar metabolism in an organism that the file does not name
Subsystem of OptFlux repository model iCyp752, a genome-scale metabolic model of an organism that the file does not name. It holds 17 reactions and 13 genes.
The model file names no subsystems; reactions are grouped by the subsystem or pathway that their identifiers have in BiGG, VMH, KEGG or MetaCyc, so a group may be only a fragment of its pathway.

1. D-Glucosamine 1-phosphate 1,6-phosphomutase, EC 5.4.2.10
   D-Glucosamine1-phosphate ⇌ D-Glucosamine phosphate  (cytosol)
   Genes: PCC8801_0818

2. D-Glucosamine-6-phosphate ketol-isomerase(deaminating), EC 3.5.99.6
   H2O + D-Glucosamine phosphate → NH3 + D-fructose-6-phosphate  (cytosol)
   Genes: PCC8801_2098

3. Acetyl-CoA:D-glucosamine-1-phosphate N-acetyltransferase, EC 2.3.1.157
   D-Glucosamine1-phosphate + Acetyl-CoA → H+ + N-Acetyl-D-glucosamine1-phosphate + CoA  (cytosol)
   Genes: PCC8801_4359

4. UTP:N-acetyl-alpha-D-glucosamine-1-phosphate uridylyltransferase, EC 2.7.7.23
   H+ + UTP + N-Acetyl-D-glucosamine1-phosphate → PPi + UDP-N-acetylglucosamine  (cytosol)
   Genes: PCC8801_4359

5. UDP-N-acetyl-D-glucosamine 2-epimerase, EC 5.1.3.14
   H2O + UDP-N-acetylglucosamine ⇌ H+ + UDP + N-Acetyl-D-mannosamine  (cytosol)
   Genes: PCC8801_0463

6. N-Acetylneuraminate pyruvate-lyase (pyruvate-phosphorylating), EC 2.5.1.56
   H2O + N-Acetyl-D-mannosamine + Phosphoenolpyruvate → H+ + Phosphate + Neu5Ac  (cytosol)
   Genes: PCC8801_3448

7. CTP:N-acylneuraminate cytidylyltransferase, EC 2.7.7.43
   CTP + Neu5Ac → PPi + CMP-N-acetylneuraminate  (cytosol)
   Genes: PCC8801_0292

8. ATP:N-acyl-D-mannosamine 6-phosphotransferase, EC 2.7.1.60
   ATP + N-Acetyl-D-mannosamine → ADP + N-Acetylmannosamine 6-phosphate  (cytosol)
   Genes: PCC8801_3649

9. N-Acetyl-D-glucosamine 6-phosphate 2-epimerase, EC 5.1.3.9
   N-Acetylmannosamine 6-phosphate → N-Acetyl-D-glucosamine 6-phosphate  (cytosol)
   Genes: PCC8801_3845

10. N-Acetyl-D-glucosamine-6-phosphate amidohydrolase, EC 3.5.1.25
   H2O + N-Acetyl-D-glucosamine 6-phosphate → D-Glucosamine phosphate + Acetate  (cytosol)
   Genes: PCC8801_2165

11. UDP-N-acetyl-D-glucosamine 2-epimerase, EC 5.1.3.14
   UDP-N-acetylglucosamine ⇌ UDP-N-acetyl-D-mannosamine  (cytosol)
   Genes: PCC8801_0463

12. N-acetyl-D-mannosamine N-acetylmannosaminohydrolase, EC 5.1.3.14
   H2O + UDP-N-acetyl-D-mannosamine → UDP + N-Acetyl-D-mannosamine  (cytosol)
   Genes: PCC8801_0463

13. Phosphoenolpyruvate:UDP-N-acetyl-D-glucosamine, EC 2.5.1.7
   UDP-N-acetylglucosamine + Phosphoenolpyruvate → Phosphate + UDP-N-acetylglucosamine enolpyruvate  (cytosol)
   Genes: PCC8801_2950

14. UDP-N-acetylmuramate:NADP+ oxidoreductase, EC 1.1.1.158
   NADH + H+ + UDP-N-acetylglucosamine enolpyruvate → NAD + UDP-MurNAc  (cytosol)
   Genes: PCC8801_2555

15. UDP-N-acetylmuramate:NADP+ oxidoreductase, EC 1.1.1.158
   H+ + NADPH + UDP-N-acetylglucosamine enolpyruvate → NADP + UDP-MurNAc  (cytosol)
   Genes: PCC8801_2555

16. UDP-6-sulfo-6-deoxyglucose sulfohydrolase, EC 3.13.1.1
   H+ + UDP-glucose + Sulfite ⇌ H2O + UDP-6-sulfoquinovose  (cytosol)
   Genes: PCC8801_0623

17. CDPglucose 4,6-hydro-lyase, EC 4.2.1.45
   CDP-glucose → H2O + CDP-4-dehydro-6-deoxy-D-glucose  (cytosol)
   Genes: PCC8801_3334